SEMA4F
Organism: Homo sapiens
Protein name: Semaphorin-4F

Ligands in cell-cell communication lists:
NRP2 (Neuropilin-2): listed by Baccin 2019 (via LIANA), OmniPath ligrecextra; most lists have ligand and receptor the other way round; PMID 9856463